A KEGG ortholog group

Reactions catalysed:
Naringenin <=> 5,7,8-Trihydroxy-2-(4-hydroxyphenyl)-2,3-dihydro-4H-chromen-4-one (R13074)

Pathways:
Degradation of flavonoids (map00946)

The ortholog described above: naringenin degradation protein FdeE
KEGG ortholog K26180
Symbol: fdeE

Cross-references:
COG: COG0654

References:
Marin AM et al. Naringenin degradation by the endophytic diazotroph Herbaspirillum seropedicae SmR1. Microbiology (Reading) 159:167-175 (2013) doi:10.1099/mic.0.061135-0
Maria Marin A et al. Genetic and functional characterization of a novel meta-pathway for degradation of naringenin in Herbaspirillum seropedicae SmR1. Environ Microbiol 18:4653-4661 (2016) doi:10.1111/1462-2920.13313
